Carbohydrate metabolic pathway constructed with proteins whose phosphorylation changed
Multiplex staining of 2-DE gels for an initial phosphoproteome analysis of germinating seeds and early grown seedlings from a non-orthodox specie: Quercus ilex L. subsp. ballota [Desf.] Samp. M. Cristina Romero-Rodríguez, et al. Front Plant Sci. 2015;6:620. PMC4531236, F3

Carbohydrate metabolic pathway constructed with proteins whose phosphorylation changed. Proteins are represented by a green circle. The figures represent the normalized spots volume vs. analyzed stages of each protein, also shown is the spot volume in the stages analyzed.

Automatic matches of the figure's words to Homo sapiens gene names (unchecked): PRKG1
